Relations of Homo sapiens SS18L2 in Comparative Toxicogenomics Database, through Pathway Commons
Pathway Commons computed the links between genes from records about chemicals. Many just mean that two genes share a chemical or a treatment in the cited papers.

SS18L2 has its expression controlled by INS [PMID 28628672]; NOG [PMID 27188386].
SS18L2 is affected by 2-palmitoylglycerol [PMID 37199045]; 3-isobutyl-1-methyl-7H-xanthine [PMID 28628672]; Lactic Acid [PMID 30851411]; Selenium [PMID 19244175]; benzo[a]pyrene [PMID 27901495]; benzo[a]pyrene diol epoxide I [PMID 20382639]; bisphenol F [PMID 28628672]; cadmium atom [PMID 35301059]; carbamazepine [PMID 25979313]; chloropicrin [PMID 26352163]; cisplatin [PMID 19561079]; copper(II) sulfate [PMID 19549813]; dexamethasone [PMID 28628672]; dicrotophos [PMID 28302478]; disodium selenite [PMID 18175754]; dorsomorphin [PMID 27188386]; ethanol [PMID 29432896]; ethyl methanesulfonate [PMID 23649840]; hydrogen peroxide [PMID 20044591]; indometacin [PMID 28628672]; leflunomide [PMID 28988120]; methyl methanesulfonate [PMID 23649840]; phenobarbital [PMID 19159669]; phenol [PMID 17547211]; trichostatin A [PMID 24935251, 26272509, 27188386].
SS18L2 is affected by vorinostat [PMID 27188386].